branched-chain α-keto acid dehydrogenase complex

Organism: Mus musculus
Source: MouseCyc (gene list; steps from MetaCyc)

Steps:
1. 3-methyl-2-oxobutanoate + a [BCAA dehydrogenase E2 protein] N6-lipoyl-L-lysine + H+ => an [apo BCAA dehydrogenase E2 protein] N6-S-[2-methylpropanoyl]dihydrolipoyl-L-lysine + CO2 (EC 1.2.4.4; 1.2.4.4-RXN)
   follows step 3
2. an [apo BCAA dehydrogenase E2 protein] N6-S-[2-methylpropanoyl]dihydrolipoyl-L-lysine + coenzyme A => isobutanoyl-CoA + an [apo BCAA dehydrogenase E2 protein] N6-dihydrolipoyl-L-lysine (EC 2.3.1.168; 2.3.1.168-RXN)
3. an [apo BCAA dehydrogenase E2 protein] N6-dihydrolipoyl-L-lysine + NAD+ <=> a [BCAA dehydrogenase E2 protein] N6-lipoyl-L-lysine + NADH + H+ (EC 1.8.1.4; RXN-7719)

Genes (4): Bckdha, Bckdhb, Dbt, Dld

Identifier: PWY-5046
Synonyms: branched-chain α-keto acid dehydrogenase system; branched-chain α-keto acid dehydrogenase complex; branched-chain 2-oxo acid dehydrogenase complex; branched-chain 2-oxo acid dehydrogenase system
Pathway class: Respiration
Expected taxonomic range: Eukaryota; Bacteria; Archaea
Key reactions: 3-methyl-2-oxobutanoate dehydrogenase
References: PMID 9655933, 12795594, 12411477, 8504804, 11752427

Summary (from the reference record of this pathway):
General Background

2-oxo acid dehydrogenase complexes convert 2-oxo acids to the corresponding acyl-CoA derivatives and produce NADH and CO2 in an irreversible reaction. Five members of this family are known at present, including the pyruvate dehydrogenase complex (PDHC), the 2-oxoglutarate dehydrogenase complex (OGDHC), the branched-chain α-keto acid dehydrogenase complex (BCDHC - this pathway), the glycine cleavage complex (GDHC), and the acetoin dehydrogenase complex (ADHC). They all function at strategic points in (usually aerobic) catabolic pathways and are subject to stringent control [PMID 9655933].

With the exception of GDHC, the 2-oxo acid dehydrogenase complexes share a common structure. They consist of three main components, namely a 2-oxo acid dehydrogenase (E1), a dihydrolipoamide acyltransferase (E2), and dihydrolipoamide dehydrogenase (E3). In Gram-positive bacteria and mitochondria, the E1 component is a heterodimer composed of two subunits, while in Gram-negative bacteria it is made of a single type of subunit.

In all cases described so far, many copies of each subunit assemble to form the full complex. For example, the Escherichia coli K-12 pyruvate dehydrogenase comprises 24, 24, and 12 units of the E1, E2, and E3 components, respectively. The core of the complex is made of either 24 (Gram-negative bacteria) or 60 (mitochondria) E2 units, which contain the lipoyl active site in the form of lipoyllysine, as well as binding sites for the other two subunits. E1, which contains a thiamine diphosphate cofactor, catalyzes the binding of the 2-oxo acid to the lipoyl group of E2, which then transfers an acyl group (the nature of the acyl group depends on the particular enzyme) to coenzyme A, forming an acyl-CoA. During this transfer, the lipoyl group is reduced to dihydrolipoyl. E3 then transfers the protons to NAD, forming NADH and restoring the dihydrolipoyllysine group back to lipoyllysine..

Cryoelectron microscopy of PDHC from Geobacillus stearothermophilus [PMID 12411477] and ox kidney [PMID 11752427] has revealed that the E2 inner core is surrounded by an outer shell of E1 and E3 components, with the lipoyl domains confined to the annular space between them where they must make successive journeys between the three types of active sites (E1-E3), which are physically far apart [PMID 12795594].

About This Pathway

In the pathway illustrated here 3-methyl-2-oxobutanoate, a transamination product of L-valine, is used as an example for the 2-oxo acid substrate of the branched-chain dehydrogenase complex (BCDHC). This reaction is summarized by the EC entry 1.2.1.25

3-methyl-2-oxobutanoate + coenzyme A + NAD+ → isobutanoyl-CoA + CO2 + NADH.

BCDHC can also recognize 4-methyl-2-oxopentanoate and (S)-3-methyl-2-oxopentanoate (which are the transamination products of L-leucine and L-isoleucine, respectively), and plays a key role in the degradation of L-valine, L-leucine, and L-isoleucine.
